Nanobody‐modified mRNA nanovaccine targeting dendritic cells for anti‐tumor immunity
A Nanobody‐LNP Platform for Targeting and Relicensing Dendritic Cells for Potent Cancer Immunotherapy. Shugang Qin, et al. Adv Sci (Weinh). 2026 Jun;13(34). PMC13285146, F1

Nanobody‐modified mRNA nanovaccine targeting dendritic cells for anti‐tumor immunity. Our study developed an mRNA nanovaccine (Nb‐LNP@mRNA) modified with the nanobody (Nb, DC2.1), the antigen‐binding domain of a heavy‐chain‐only antibody (HCAb), designed to specifically target the transmembrane protein PLS2 on DCs. We prepared the LNP@mRNA by combining an organic phase (IC2, cholesterol, DOPE, and DMG‐PEG2k) with an aqueous mRNA phase using microfluidics, encapsulating antigen mRNA within lipid nanoparticles (LNP@mRNA). Nb‐PEG‐Cholesterol was subsequently attached to the LNP@mRNA surface, creating Nb‐LNP@mRNA. Following substantial uptake by DCs, the Nb‐LNP@mRNA platform efficiently delivered the encoded antigen mRNA, leading to its expression and subsequent processing into peptides within the DCs. Furthermore, engagement of the cell surface receptor PLS2 by the Nb‐LNP promoted DCs maturation and inhibited tumor cell proliferation, in part through the downregulation of the JAK2‐STAT3 signaling pathway. Mature DCs processed the antigen proteins into peptides and presented them on MHC molecules to T cells. This antigen presentation induced the differentiation of T cells into specialized effector cells, including CD4+ helper T cells that regulate immune responses and antigen‐specific cytotoxic T lymphocytes that directly target and destroy tumor cells. This process thereby inhibits tumor growth via T cell‐mediated tumor killing and anti‐tumor cytokine secretion. The figure schematically depicts these steps, demonstrating the potential of our Nb‐LNP@mRNA vaccine approach for eliciting a potent anti‐tumor immune response in cancer immunotherapy

Text mining of the figure suggests these Homo sapiens genes: CD4, STAT3, LEP, JAK2
